Pathway figure: Working model
Paper: Targeting Reticulin 4 (RTN4) Within Small Extracellular Vesicles Combats Metastasis and Reinforces Immunotherapy in Triple‐Negative Breast Cancer. Han Wang, et al. J Extracell Vesicles. 2025 Aug 20;14(8). PMC12365394, F6
Text mining of the figure suggests these Homo sapiens genes: VV, RTN4, CDH1

Caption: Working model. sEV was derived by tumour cells and released into the microenvironment, and RTN4‐rich sEV was taken up by tumour cells, which promoted tumour growth and lung metastasis and regulated EMT through the NF‐κB pathway. RTN4 modulated the immunosuppressive microenvironment by upregulating PD‐L1 expression and suppressing T‐cell infiltration. Blockade of RTN4 can sensitize patients to the immunotherapy response of PD‐1, thus inhibiting TNBC progression. EMT, epithelial‐to‐mesenchymal transition; NF‐κB, nuclear factor kappa B; PD‐1, programmed cell death protein 1; PD‐L1, programmed cell death ligand 1; RTN4, reticulon 4; TNBC, triple‐negative breast cancer
